C-terminal-32-aminoacid-Peptides (cpd22477) in ModelSEED biochemistry

Synonyms: a C terminal 32 amino-acid peptide

MetaCyc C-terminal-32-aminoacid-Peptides

Formed in:
- H2O + a-precursor-of-large-subunit-of-hydrogen <=> C-terminal-32-aminoacid-Peptides + Precursor-of-hydrogenase-3 (rxn26047, EC 3.4.23.51)
- H2O + [NiFe]-hydrogenase large subunit with unformed NiFe(CO)(CN)2 cofactor <=> C-terminal-32-aminoacid-Peptides + holo-[NiFe]-hydrogenase large subunit (rxn59752)